# chpSB

Organism: Escherichia coli K-12 MG1655
Source: RegulonDB 14.5
Location: 4448447-4449042, forward strand
Promoter sequences: the transcription start is the capital letter

Genes in order:
1. chpS (b4224): ChpS antitoxin of the ChpB-ChpS toxin-antitoxin system
2. chpB (b4225): endoribonuclease toxin ChpB

Transcription units:
- chpS, chpB, from promoter chpSp2 (sigma70), start -19 from chpS, sequence tggcattcacaaatgcgcaggggtaaaacgtttcctgtagcaccgtgagttatactttgtAtaacttaaggaggtgcagat. Unrated evidence, PMID 9278503.
- chpS, chpB, from promoter chpSp1 (sigma70), start -45 from chpS, sequence atctattaacgcataaaaaactctgctggcattcacaaatgcgcaggggtaaaacgtttcCtgtagcaccgtgagttatac. Unrated evidence, PMID 9278503.
